flucythrinate
Homo sapiens, Comparative Toxicogenomics Database, MeSH C027975

Flucythrinate binds to protein:
- CYP3A4, MMP9, RORA, VDR (PMID 32278787)

Flucythrinate results in increased activity of protein:
- ESR1 (PMID 15064155)

Interactions in context:
- Dihydrotestosterone inhibits the reaction [flucythrinate results in increased activity of AR protein] (PMID 15064155)
- flucythrinate inhibits the reaction [pregna-4,17-diene-3,16-dione results in decreased activity of NR1H4 protein] (PMID 25257666)
- flucythrinate binds to and results in increased activity of NR1I2 protein (PMID 21115097)
